Histidine metabolism in Chlamydomonas reinhardtii
Subsystem of iRC1080, a genome-scale metabolic model of Chlamydomonas reinhardtii. It holds 21 reactions and 11 genes.

- H2O + L-Histidinol phosphate -> L-Histidinol + Phosphate in the chloroplast. Histidinol-phosphatase, chloroplast (EC 3.1.3.15), no gene assigned.
- H2O + L-Histidinol + 2 NAD+ -> 3 H+ + L-Histidine + 2 NADH in the chloroplast. Histidinol dehydrogenase, chloroplast (EC 1.1.1.23), encoded by CRv4_Au5_s2_g8352_t1.
- H2O + 1-(5-Phosphoribosyl)-ATP -> 4 H+ + Diphosphate + 1-(5-Phosphoribosyl)-AMP in the chloroplast. Phosphoribosyl-ATP diphosphatase, chloroplast (EC 3.6.1.31), encoded by CRv4_Au5_s13_g4599_t1.
- H2O + 1-(5-Phosphoribosyl)-AMP -> 1-(5-Phosphoribosyl)-5-[(5-phosphoribosylamino)methylideneamino]imidazole-4-carboxamide in the chloroplast. Phosphoribosyl-AMP cyclohydrolase, chloroplast (EC 3.5.4.19), encoded by CRv4_Au5_s13_g4599_t1.
- 1-(5-Phosphoribosyl)-5-[(5-phosphoribosylamino)methylideneamino]imidazole-4-carboxamide -> 5-[(5-phospho-1-deoxyribulos-1-ylamino)methylideneamino]-1-(5-phosphoribosyl)imidazole-4-carboxamide in the chloroplast. 1-(5-phosphoribosyl)-5-[(5-phosphoribosylamino)methylideneamino]imidazole-4-carboxamide isomerase, chloroplast (EC 5.3.1.16), encoded by CRv4_Au5_s11_g2709_t1 or CRv4_Au5_s12_g2979_t1.
- L-Glutamine + 5-[(5-phospho-1-deoxyribulos-1-ylamino)methylideneamino]-1-(5-phosphoribosyl)imidazole-4-carboxamide -> 5-Amino-1-(5-Phospho-D-ribosyl)imidazole-4-carboxamide + D-erythro-1-(Imidazol-4-yl)glycerol 3-phosphate + L-Glutamate + H+ in the chloroplast. Imizadole glycerol phosphate synthase, chloroplast (EC 4.1.3.-, 2.4.2.-), encoded by CRv4_Au5_s11_g2709_t1.
- D-erythro-1-(Imidazol-4-yl)glycerol 3-phosphate -> H2O + 3-(Imidazol-4-yl)-2-oxopropyl phosphate in the chloroplast. Imidazoleglycerol-phosphate dehydratase, chloroplast (EC 4.2.1.19), encoded by CRv4_Au5_s2_g8877_t1.
- 2-Oxoglutarate + L-Histidinol phosphate <-> L-Glutamate + 3-(Imidazol-4-yl)-2-oxopropyl phosphate in the chloroplast. 5-Amino-2-oxopentanoate:2-oxoglutarate aminotransferase, chloroplast (EC 2.6.1.9), encoded by CRv4_Au5_s1_g2264_t1.
- ATP + 5-Phospho-alpha-D-ribose 1-diphosphate -> Diphosphate + 1-(5-Phosphoribosyl)-ATP in the cytosol. ATP phosphoribosyltransferase (EC 2.4.2.17), encoded by CRv4_Au5_s9_g15686_t2.
- H2O + 1-(5-Phosphoribosyl)-ATP -> H+ + Diphosphate + 1-(5-Phosphoribosyl)-AMP in the cytosol. Phosphoribosyl-ATP pyrophosphatase (EC 3.6.1.31), encoded by CRv4_Au5_s13_g4599_t1.
- H2O + 1-(5-Phosphoribosyl)-AMP -> 1-(5-Phosphoribosyl)-5-[(5-phosphoribosylamino)methylideneamino]imidazole-4-carboxamide in the cytosol. Phosphoribosyl-AMP cyclohydrolase (EC 3.5.4.19), encoded by CRv4_Au5_s13_g4599_t1.
- 1-(5-Phosphoribosyl)-5-[(5-phosphoribosylamino)methylideneamino]imidazole-4-carboxamide -> 5-[(5-phospho-1-deoxyribulos-1-ylamino)methylideneamino]-1-(5-phosphoribosyl)imidazole-4-carboxamide in the cytosol. 1-(5-phosphoribosyl)-5-[(5-phosphoribosylamino)methylideneamino)imidazole-4-carboxamide isomerase (EC 5.3.1.16), encoded by CRv4_Au5_s11_g2709_t1 or CRv4_Au5_s12_g2979_t1.
- L-Glutamine + 5-[(5-phospho-1-deoxyribulos-1-ylamino)methylideneamino]-1-(5-phosphoribosyl)imidazole-4-carboxamide -> 5-Amino-1-(5-Phospho-D-ribosyl)imidazole-4-carboxamide + D-erythro-1-(Imidazol-4-yl)glycerol 3-phosphate + L-Glutamate + H+ in the cytosol. Imidazole-glycerol-3-phosphate synthase (EC 4.1.3.-, 2.4.2.-), encoded by CRv4_Au5_s11_g2709_t1.
- D-erythro-1-(Imidazol-4-yl)glycerol 3-phosphate -> H2O + 3-(Imidazol-4-yl)-2-oxopropyl phosphate in the cytosol. Imidazoleglycerol-phosphate dehydratase (EC 4.2.1.19), encoded by CRv4_Au5_s2_g8877_t1.
- L-Glutamate + 3-(Imidazol-4-yl)-2-oxopropyl phosphate <-> 2-Oxoglutarate + L-Histidinol phosphate in the cytosol. Histidinol-phosphate transaminase (EC 2.6.1.9), encoded by CRv4_Au5_s1_g2264_t1.
- H2O + H+ + L-Histidinol phosphate -> L-Histidinol + Phosphate in the cytosol. Histidinol-phosphatase, cytosol (EC 3.1.3.15), no gene assigned.
- H2O + L-Histidinol + 2 NAD+ -> 4 H+ + L-Histidine + 2 NADH in the cytosol. Histidinol dehydrogenase, cytosol (EC 1.1.1.23), encoded by CRv4_Au5_s2_g8352_t1.
- ATP + L-Histidine + TRNA(His) -> AMP + L-Histidyl-tRNA(His) + Diphosphate in the cytosol. Histidyl-tRNA synthetase (EC 6.1.1.21), encoded by CRv4_Au5_s2_g9075_t1.
- 2 H+ + L-Histidine -> CO2 + Histamine extracellular in the cytosol. Histidine decarboxylase (EC 4.1.1.22, 4.1.1.28), encoded by CRv4_Au5_s1_g1730_t1.
- H2O + Histamine extracellular + O2 -> Hydrogen peroxide + H+ + Imidazole-4-acetaldehyde + Ammonium in the cytosol. Amine oxidase (EC 1.4.3.22, 1.4.3.6), encoded by CRv4_Au5_s13_g4519_t1.
- H2O + Imidazole-4-acetaldehyde + NAD+ -> 2 H+ + Imidazole-4-acetate + NADH in the cytosol. Imidazole acetaldeyde dehydrogenase (EC 1.2.1.3), encoded by CRv4_Au5_s12_g3076_t1.

Genes: CRv4_Au5_s11_g2709_t1, CRv4_Au5_s2_g9075_t1, CRv4_Au5_s2_g8877_t1, CRv4_Au5_s13_g4599_t1, CRv4_Au5_s12_g2979_t1, CRv4_Au5_s9_g15686_t2, CRv4_Au5_s12_g3076_t1, CRv4_Au5_s13_g4519_t1, CRv4_Au5_s1_g2264_t1, CRv4_Au5_s1_g1730_t1, CRv4_Au5_s2_g8352_t1